MYCBPAP (Homo sapiens): relations recorded in Comparative Toxicogenomics Database
This database curates links between chemicals and genes. Its gene-to-gene pairs are inferred by rule, often only because both genes are linked to the same chemical, so the cited papers may not show a direct effect.

MYCBPAP is affected by Arsenic [PMID 25304211]; CGP 52608 [PMID 28238834]; Lactic Acid [PMID 30851411]; aflatoxin B1 [PMID 27153756]; benzo[a]pyrene [PMID 27901495]; cisplatin [PMID 27392435]; ethylparaben [PMID 37690743]; propanal [PMID 26079696]; valproic acid [PMID 29154799].
MYCBPAP is in a complex with RORA.